1,2-di-(9Z,12Z,15Z-octadecatrienoyl)-sn-glycero-3-phospho-N-methylethanolamine (cpd39783) in ModelSEED biochemistry

formula C42H72NO8P, charge 0; SMILES CC/C=C\C/C=C\C/C=C\CCCCCCCC(=O)OC[C@H](COP(=O)([O-])OCC[NH2+]C)OC(=O)CCCCCCC/C=C\C/C=C\C/C=C\CC; InChIKey DCGZAURDQLFITG-RANGPUTESA-N

Synonyms: PMME (18:3(9Z,12Z,15Z)/18: 3(9Z,12Z,15Z)) zwitterion

ChEBI 189859

Formed in:
- S-Adenosyl-L-methionine + 1,2-(9Z,12Z,15Z-octadecatrienoyl)-sn-glycero-3-phosphoethanolamine <=> S-Adenosyl-homocysteine + H+ + 1,2-di-(9Z,12Z,15Z-octadecatrienoyl)-sn-glycero-3-phospho-N-methylethanolamine (rxn56986)
Consumed in:
- S-Adenosyl-L-methionine + 1,2-di-(9Z,12Z,15Z-octadecatrienoyl)-sn-glycero-3-phospho-N-methylethanolamine <=> S-Adenosyl-homocysteine + H+ + 1,2-di-(9Z,12Z,15Z-octadecatrienoyl)-sn-glycero-3-phospho-N,N-dimethylethanolamine (rxn56987)